EC 1.14.13.12: benzoate 4-monooxygenase (BRENDA)
Synonyms: benzoate 1,2-dioxygenase, benzoate 4-hydroxylase, benzoate para-hydroxylase, benzoate-4-hydroxylase, benzoate-p-hydroxylase, benzoic 4-hydroxylase, benzoic acid 4-hydroxylase, Cyp1, CYP53A15, CYP53B1, hydroxylase, benzoate 4-, More, oxygenase, benzoate 4-mono-